FOXN3-AS1 (Homo sapiens): relations recorded in Comparative Toxicogenomics Database
Gene-to-gene relations here were derived automatically, often by joining two papers through a shared chemical. They need not mean that one gene acts on the other.

FOXN3-AS1 has its expression controlled by INS [PMID 28628672].
FOXN3-AS1 is affected by 3-isobutyl-1-methyl-7H-xanthine [PMID 28628672]; 4,4'-sulfonyldiphenol [PMID 28628672]; aflatoxin B1 [PMID 27153756]; all-trans-retinoic acid [PMID 23724009]; bisphenol F [PMID 28628672]; cyclosporin A [PMID 27989131]; dexamethasone [PMID 28628672]; indometacin [PMID 28628672]; perfluorononanoic acid [PMID 32588087]; propanal [PMID 26079696]; sunitinib [PMID 31533062]; valproic acid [PMID 25979313].